mercuric ion transport protein
KEGG ortholog K19058
Symbol: merC

Functional classification:
  KEGG Orthology (KO) > Brite Hierarchies > Protein families: signaling and cellular processes > Transporters
  Transporters > Other transporters > Pores ion channels

Cross-references:
  TC: 1.A.72.4

References:
  Barkay T et al. Bacterial mercury resistance from atoms to ecosystems. FEMS Microbiol Rev 27:355-84 (2003) doi:10.1016/S0168-6445(03)00046-9
  Liebert CA et al. Transposon Tn21, flagship of the floating genome. Microbiol Mol Biol Rev 63:507-22 (1999)
